betaxanthin biosynthesis (via dopaxanthin)

6 reactions in ModelSEED biochemistry, ordered through shared intermediates.

1. R08825 (rxn15808): L-Tyrosine + Betalamic acid <=> H2O + Portulacaxanthin II
2. RXN-8488.c (rxn24959): O2 + L-Ascorbate + H+ + Portulacaxanthin II => H2O + Dehydroascorbate + Dopaxanthin. EC 1.14.18.-
3. dopaxanthin:oxygen oxidoreductase (rxn14223): O2 + 2 Dopaxanthin => 2 H2O + 2 Dopaxanthin quinone. EC 1.10.3.-
4. R08829 (rxn15810): Dopaxanthin quinone => Betanidin
5. R08827 (rxn15809): L-Dopa + Betalamic acid <=> H2O + Dopaxanthin
6. unnamed reaction (rxn43607): H2O + Dopaxanthin => O2 + L-Ascorbate + H+ + Portulacaxanthin II

Classes: Betalaine Alkaloid Biosynthesis; Alkaloid Biosynthesis; Nitrogen-Containing Secondary Compound Biosynthesis; Secondary Metabolite Biosynthesis

Contained in: superpathway of betalain biosynthesis